# CYSLTR2
Type: protein
Organism: Homo sapiens
Identifier: Q9NS75
Protein name: Cysteinyl leukotriene receptor 2

Targets:
CYSLTR2 up-regulates the activity of GNA11 by binding. PMID 35302493
CYSLTR2 up-regulates the activity of GNA12 by binding. PMID 35302493
CYSLTR2 up-regulates the activity of GNA13 by binding. PMID 35302493
CYSLTR2 up-regulates the activity of GNA14 by binding. PMID 31160049, PMID 35302493
CYSLTR2 up-regulates the activity of GNA15 by binding. PMID 35302493
CYSLTR2 up-regulates the activity of GNAI1 by binding. PMID 35302493
CYSLTR2 up-regulates the activity of GNAI2 by binding. PMID 35302493
CYSLTR2 up-regulates the activity of GNAI3 by binding. PMID 31160049
CYSLTR2 up-regulates the activity of GNAO1 by binding. PMID 35302493
CYSLTR2 up-regulates the activity of GNAQ by binding. PMID 31160049, PMID 35302493
CYSLTR2 up-regulates the activity of GNAZ by binding. PMID 31160049, PMID 35302493